# GAD1+SLC6A8
Organism: Homo sapiens

Receptors in cell-cell communication lists:
1. GABBR1 (Gamma-aminobutyric acid type B receptor subunit 1): listed by OmniPath ligrecextra; PMID 32871173, 30541966
2. GABBR2 (Gamma-aminobutyric acid type B receptor subunit 2): listed by OmniPath ligrecextra; PMID 32871173, 30541966
3. GABRA1+GABRB2: listed by OmniPath ligrecextra; PMID 23038269, 34417930
4. GABRA1+GABRB2+GABRD: listed by OmniPath ligrecextra; PMID 23038269, 34417930
5. GABRA1+GABRB2+GABRG2: listed by OmniPath ligrecextra; PMID 23038269, 34417930
6. GABRA1+GABRB3: listed by OmniPath ligrecextra; PMID 23038269, 34417930
7. GABRA1+GABRB3+GABRG2: listed by OmniPath ligrecextra; PMID 23038269, 34417930
8. GABRA2+GABRB3+GABRG2: listed by OmniPath ligrecextra; PMID 23038269, 34417930
9. GABRA3+GABRB3+GABRE: listed by OmniPath ligrecextra; PMID 23038269, 34417930
10. GABRA3+GABRB3+GABRG2: listed by OmniPath ligrecextra; PMID 23038269, 34417930
11. GABRA3+GABRB3+GABRQ: listed by OmniPath ligrecextra; PMID 23038269, 34417930
12. GABRA4+GABRB2+GABRD: listed by OmniPath ligrecextra; PMID 23038269, 34417930
13. GABRA4+GABRB3+GABRD: listed by OmniPath ligrecextra; PMID 23038269, 34417930
14. GABRA4+GABRB3+GABRG2: listed by OmniPath ligrecextra; PMID 23038269, 34417930
15. GABRA5+GABRB3+GABRG2: listed by OmniPath ligrecextra; PMID 23038269, 34417930
16. GABRA6+GABRB3+GABRD: listed by OmniPath ligrecextra; PMID 23038269, 34417930
17. GABRA6+GABRB3+GABRG2: listed by OmniPath ligrecextra; PMID 23038269, 34417930